Relations of Homo sapiens MAPT-IT1 in Comparative Toxicogenomics Database, through Pathway Commons

MAPT-IT1 is affected by malathion [PMID 37047231].